MNXR166220: allene-oxide cyclase

Reaction: (9S,13S,15Z)-12-oxophyto-10,15-dienoate (MNXM729361) = (9Z,13S,15Z)-12,13-epoxyoctadeca-9,11,15-trienoate (MNXM739661)
Mass and charge balanced.
EC numbers: 5.3.99.6 (allene-oxide cyclase)

The same reaction in each source database:
- Rhea 22592: (9Z,13S,15Z)-12,13-epoxyoctadeca-9,11,15-trienoate = (9S,13S,15Z)-12-oxophyto-10,15-dienoate
